RAB7A: innate immunity interactions
Curated in InnateDB. Organism: Homo sapiens.

- EED physically associates with RAB7A (physical association). anti bait coimmunoprecipitation, epithelial cell, prostate gland, PMID 24457600